Pathway figure: GSK3Beta-Beta-catenin-TCF1 pathway improves naive T cell activation in old adults by upregulating miR-181a
Paper: The GSK3β-β-catenin-TCF1 pathway improves naive T cell activation in old adults by upregulating miR-181a. Zhongde Ye, et al. NPJ Aging Mech Dis. 2021;7:4. PMC7870817, F5
Candidate Homo sapiens genes, from OCR of the figure and alias matching: DUSP6, CTNNB1, GSK3B, YY1

Caption: T cell aging is associated with a loss of miR-181a expression due to reduced TCF1 expression (left). Reduced miR-181a expression contributes to impaired T cell function by activating negative regulatory signaling pathways by miR-181a targets, e.g., ERK dephosphorylation by DUSP6. Inhibition of GSK3ß increases the expression of TCF1 and its target miR-181a in T cells from old adults, thus enhancing downstream T cell activation and proliferation (right).
